GPAT3
Organism: Homo sapiens
Identifier: Q53EU6
Protein name: Glycerol-3-phosphate acyltransferase 3

Regulation collected from pathway and interaction resources:
AR (Androgen receptor) regulates transcription of GPAT3 [HTRIdb; PMID 20610535]

Intercellular roles and location: intracellular, transmembrane